One subsystem of iSF_1195, a genome-scale metabolic model of Shigella flexneri 2a str. 301: 16 reactions and 15 genes.

1. Dihydroxy-acid dehydratase (2,3-dihydroxy-3-methylbutanoate), EC 4.2.1.9
   (R)-2,3-Dihydroxy-3-methylbutanoate → 3-Methyl-2-oxobutanoate + H2O  (cytosol)
   Genes: ilvD [SF3846]

2. 2-isopropylmalate synthase, EC 2.3.3.13
   3-Methyl-2-oxobutanoate + Acetyl-CoA + H2O → 3-Carboxy-3-hydroxy-4-methylpentanoate + Coenzyme A + H+  (cytosol)
   Genes: leuA [SF0069]

3. 2-isopropylmalate hydratase, EC 4.2.1.33
   2-Isopropylmaleate + H2O ⇌ 3-Carboxy-3-hydroxy-4-methylpentanoate  (cytosol)
   Genes: leuD [SF0066] and leuC [SF0067]

4. Valine transaminase, EC 2.6.1.42, 2.6.1.6
   2-Oxoglutarate + L-Valine ⇌ 3-Methyl-2-oxobutanoate + L-Glutamate  (cytosol)
   Genes: ilvE [SF3845]

5. Valine-pyruvate aminotransferase, EC 2.6.1.66
   3-Methyl-2-oxobutanoate + L-Alanine ⇌ Pyruvate + L-Valine  (cytosol)
   Genes: avtA [SF3616]

6. 2-aceto-2-hydroxybutanoate synthase, EC 2.2.1.6
   2-Oxobutanoate + H+ + Pyruvate → (S)-2-Aceto-2-hydroxybutanoate + CO2  (cytosol)
   Genes: (ilvN [SF3791] and ilvB [SF3790]) or (ilvI [SF0072] and ilvH [SF0073])

7. Ketol-acid reductoisomerase (2-Acetolactate), EC 1.1.1.86
   (S)-2-Aceto-2-hydroxybutanoate + H+ + Nicotinamide adenine dinucleotide phosphate - reduced ⇌ (R)-2,3-Dihydroxy-3-methylpentanoate + Nicotinamide adenine dinucleotide phosphate  (cytosol)
   Genes: ilvC [SF3848]

8. Dihydroxy-acid dehydratase (2,3-dihydroxy-3-methylpentanoate), EC 4.2.1.9
   (R)-2,3-Dihydroxy-3-methylpentanoate → (S)-3-Methyl-2-oxopentanoate + H2O  (cytosol)
   Genes: ilvD [SF3846]

9. Isoleucine transaminase, EC 2.6.1.42
   2-Oxoglutarate + L-Isoleucine ⇌ (S)-3-Methyl-2-oxopentanoate + L-Glutamate  (cytosol)
   Genes: ilvE [SF3845]

10. Leucine transaminase (irreversible), EC 2.6.1.42, 2.6.1.6, 2.6.1.67
   4-Methyl-2-oxopentanoate + L-Glutamate → 2-Oxoglutarate + L-Leucine  (cytosol)
   Genes: ilvE [SF3845] or tyrB [SF4151]

11. Acetolactate synthase, EC 2.2.1.6
   H+ + 2 Pyruvate → (S)-2-Acetolactate + CO2  (cytosol)
   Genes: (ilvN [SF3791] and ilvB [SF3790]) or (ilvI [SF0072] and ilvH [SF0073])

12. Ketol-acid reductoisomerase (2,3-dihydroxy-3-methylbutanoate), EC 1.1.1.86, 1.1.1.383
   (R)-2,3-Dihydroxy-3-methylbutanoate + Nicotinamide adenine dinucleotide phosphate ⇌ (S)-2-Acetolactate + H+ + Nicotinamide adenine dinucleotide phosphate - reduced  (cytosol)
   Genes: ilvC [SF3848]

13. 3-isopropylmalate dehydrogenase, EC 1.1.1.85
   3-Carboxy-2-hydroxy-4-methylpentanoate + Nicotinamide adenine dinucleotide → 3-Carboxy-4-methyl-2-oxopentanoate + H+ + Nicotinamide adenine dinucleotide - reduced  (cytosol)
   Genes: leuB [SF0068]

14. 2-Oxo-4-methyl-3-carboxypentanoate decarboxylation, EC 1.1.1.85
   3-Carboxy-4-methyl-2-oxopentanoate + H+ → 4-Methyl-2-oxopentanoate + CO2  (cytosol)
   Genes: none (spontaneous)

15. 3-isopropylmalate dehydratase, EC 4.2.1.33
   3-Carboxy-2-hydroxy-4-methylpentanoate ⇌ 2-Isopropylmaleate + H2O  (cytosol)
   Genes: leuD [SF0066] and leuC [SF0067]

16. L-threonine deaminase, EC 4.3.1.19
   L-Threonine → 2-Oxobutanoate + Ammonium  (cytosol)
   Genes: tdcB [SF3157] or ilvA [SF3847]

Subsystem: Valine, Leucine, and Isoleucine Metabolism